stenothricin biosynthetic gene cluster from Streptomyces filamentosus NRRL 15998 (MIBiG BGC0000431)

Organism: Streptomyces filamentosus NRRL 15998 (NCBI taxon 457431)
Biosynthetic class: NRPS, Type I (release by macrolactonization)
Locus: DS999644.1, positions 870145-925039
Annotation: completeness complete, quality questionable.

Compounds
stenothricin: bioactivity: antibacterial

Genes, in cluster order
SSGG_00659 (EFE73293.1; 514 aa, - strand): transmembrane-transport protein. predicted role: transport
SSGG_00660 (EFE73294.1; 189 aa, - strand): TetR-family transcriptional regulator. predicted role: regulatory
SSGG_00661 (EFE73295.1; 721 aa, + strand): conserved hypothetical protein
SSGG_00662 (EFE73296.1; 343 aa, - strand): oxidoreductase. predicted role: biosynthetic, additional
SSGG_00663 (EFE73297.1; 475 aa, - strand): argininosuccinate lyase ArgH. predicted role: biosynthetic, additional
SSGG_00664 (EFE73298.1; 398 aa, - strand): argininosuccinate synthase ArgG. predicted role: biosynthetic, additional
SSGG_00665 (EFE73299.1; 462 aa, + strand): predicted protein
SSGG_00666 (EFE73300.1; 236 aa, + strand): secreted protein
SSGG_00667 (EFE73301.1; 178 aa, - strand): arginine repressor
SSGG_00668 (EFE73302.1; 403 aa, - strand): N2-acetyl-L-ornithine:2-oxoglutarate aminotransferase ArgD. predicted role: biosynthetic, additional; domain order Aminotran_3
SSGG_00669 (EFE73303.1; 314 aa, - strand): N-acetylglutamate kinase ArgB. predicted role: biosynthetic, additional
SSGG_00670 (EFE73304.1; 384 aa, - strand): N2-acetyl-L-ornithine:L-glutamate N-acetyltransferase ArgJ. predicted role: biosynthetic, additional
SSGG_00671 (EFE73305.1; 341 aa, - strand): N-acetyl-gamma-glutamylphosphate reductase. predicted role: biosynthetic, additional
SSGG_00672 (EFE73306.1; 335 aa, - strand): cysteine synthase. predicted role: biosynthetic, additional; domains PALP
SSGG_00673 (EFE73307.1; 351 aa, - strand): ornithine cyclodeaminase. predicted role: biosynthetic, additional
SSGG_00674 (EFE73308.1; 1184 aa, - strand): non-ribosomal peptide synthetase. predicted role: biosynthetic; domain order AMP-binding - PCP - TauD
SSGG_00675 (EFE73309.1; 271 aa, + strand): conserved hypothetical protein. predicted role: biosynthetic, additional; domain order Thioesterase
SSGG_00676 (EFE73310.1; 75 aa, + strand): conserved hypothetical protein. predicted role: biosynthetic, additional
SSGG_00677 (EFE73311.1; 56 aa, + strand): predicted protein
SSGG_00678 (EFE73312.1; 6082 aa, + strand): nonribosomal peptide synthetase. predicted role: biosynthetic; domain order Condensation_Starter - AMP-binding - PCP - Condensation_Dual - AMP-binding - PCP - Condensation_Dual - AMP-binding - PCP - Condensation_LCL - PCP - Condensation_Dual - AMP-binding - PCP - Condensation_Dual - AMP-binding - PCP
SSGG_00679 (EFE73313.1; 3883 aa, + strand): nonribosomal peptide synthetase. predicted role: biosynthetic; domain order Condensation_LCL - AMP-binding - PCP - Condensation_Dual - AMP-binding - PCP - Condensation_LCL - AMP-binding - nMT - PCP - Thioesterase
SSGG_00680 (EFE73314.1; 431 aa, + strand): pyridoxal-5'-phosphate-dependent enzyme. predicted role: biosynthetic, additional; domains PALP

Assembly line
Module 0 on SSGG_00674 (NRPS type1): adenylation selecting cysteic acid [Structure-based inference]
Module 1 on SSGG_00678 (NRPS type1): condensation (Starter) - adenylation selecting threonine [Structure-based inference]
Module 2 on SSGG_00678 (NRPS type1): condensation (Dual) - adenylation selecting serine [Structure-based inference]
Module 3 on SSGG_00678 (NRPS type1): condensation (Dual) - adenylation selecting 2,3-diaminopropionic acid [Structure-based inference]
Module 5 on SSGG_00678 (NRPS type1): condensation (Dual) - adenylation selecting threonine [Structure-based inference]
Module 6 on SSGG_00678 (NRPS type1): condensation (Dual) - adenylation selecting valine [Structure-based inference]
Module 7 on SSGG_00679 (NRPS type1): condensation (LCL) - adenylation selecting serine [Structure-based inference]
Module 8 on SSGG_00679 (NRPS type1): condensation (Dual) - adenylation selecting lysine [Structure-based inference [doi:10.1038/ja.2013.99]]
Module 9 on SSGG_00679 (NRPS type1): condensation (LCL) - adenylation selecting glycine [Structure-based inference] - methyltransferase

References: PMID 24149839, doi:10.1038/ja.2013.99